Text mining of the figure suggests these Homo sapiens genes: PSTPIP2, PSTPIP1, CSK

Caption: The related mechanism of PSTPIP2. PSTPIP2 have a N-terminal F-BAR domain and a C-terminal tail. The PSTPIP2 C-terminal can be combined with PEST- family and the inhibition of PSTPIP2 is mediated by protein tyrosine phosphatases located in the central area of PEST-family. PEST-PTPs can bind to CSK through a proline-rich or tyrosine-rich motif in their central region. PEST-PTPs also involves recruiting CSK to PSTPIP2, which further enhances the independent binding of CSK to PSTPIP2. SHIP1 binds to the key tyrosine residues at the C terminal of PSTPIP2. Lipid phosphatase SHIP1, a regulatory protein, controls the activity of the PI3K pathway via dephosphorylating its crucial mediator, phosphatidylinositol-3,4,5-trisphosphate [PI (3,4,5) P3]. This results in the decreased activity of some of its downstream effectors, such as Akt. PSTPIP2 regulate membrane curvature by binding to cell membrane phospholipids by F-BAR domain. F-BAR could bind to actin polymerization factor of actin filament. WASP binds to the Arp2/3 complex and triggers the formation of a weave of actin comprising branched actin filaments. And the SH3 domain of PSTPIP1 could interact with WASP.
Paper: Role of the F-BAR Family Member PSTPIP2 in Autoinflammatory Diseases. Jie-Jie Xu, et al. Front Immunol. 2021;12:585412. PMC8273435, F4
Pathway figure: The F-BAR Family Member PSTPIP2 in Autoinflammatory Diseases
